Mir680-2 (MGI:MGI:3629961)
Organism: Mus musculus
Type: Gene Ontology causal activity model

Annotated activities:
- Mir680-2 acts causally upstream of or within cellular response to leukemia inhibitory factor [expression pattern: PMID 20439489]
- Mir680-2 acts causally upstream of or within response to muscle activity [genetic interaction: PMID 20086200]